Purinergic pathway
Purinergic Signaling: A Common Path in the Macrophage Response against Mycobacterium tuberculosis and Toxoplasma gondii. Laetitia Petit-Jentreau, et al. Front Cell Infect Microbiol. 2017;7:347. PMC5545599, Figure 1

Overview of the purinergic pathway. From the cytoplasm to the extracellular space, ATP can be released via pannexin 1 (PanX1) or connexin hemichannels present on the cell membrane. Once in the extracellular environment, ATP is rapidly converted to ADP and AMP by alkaline phosphatases (AP), ectonucleotide pyrophosphatases/phosphodiesterases (ENPPs) or ecto-nucleoside triphosphate diphosphohydrolases which includes the ectonucleoside triphosphate diphosphorylase 1 (CD39). AMP is then converted to adenosine via the ecto-5′-nucleotidase CD73. Finally, adenosine is metabolized into inosine by the adenosine deaminase (ADA). Adenosine can be reversely converted into AMP by adenosine kinase (AK). In terms of receptors, ATP binds P2 receptors (either the membrane ion-channels P2X or the G protein-coupled receptors P2Y), ADP preferentially binds the P2Y receptors and adenosine binds the G protein-coupled receptors P1 also known as ADORAs. Asterisks correspond to enzymes that can be extracellular or at the surface of the cell membrane (Velasquez and Eugenin, ).
